MNXR181530: alcohol dehydrogenase [NAD(P)+]

Reaction: (R)-linalool + NADP(+) = decanal + NADPH
Not balanced or not checked.
Compounds:
- (R)-linalool (MNXM1106989; chebi:28), C10H18O, charge 0, SMILES C=C[C@](C)(O)CCC=C(C)C
- NADP(+) (MNXM5; chebi:58349), C21H25N7O17P3, charge -3, SMILES NC(=O)C1=CC=C[N+]([C@@H]2O[C@H](COP(=O)([O-])OP(=O)([O-])OC[C@H]3O[C@@H](N4C=NC5=C4N=CN=C5N)[C@H](OP(=O)([O-])[O-])[C@@H]3O)[C@@H](O)[C@H]2O)=C1
- decanal (MNXM7260; chebi:31457), C10H20O, charge 0, SMILES CCCCCCCCCC=O
- NADPH (MNXM738702; chebi:57783), C21H26N7O17P3, charge -4, SMILES NC(=O)C1=CN([C@@H]2O[C@H](COP(=O)([O-])OP(=O)([O-])OC[C@H]3O[C@@H](N4C=NC5=C4N=CN=C5N)[C@H](OP(=O)([O-])[O-])[C@@H]3O)[C@@H](O)[C@H]2O)C=CC1
EC numbers: 1.1.1.71 (alcohol dehydrogenase [NAD(P)(+)])

The same reaction in each source database:
- ModelSEED rxn36204 (alcohol dehydrogenase [NAD(P)+]; ALCOHOL-DEHYDROGENASE-NADP+-RXN.c.metaexp.CPD-8490_CPD-8996_NADP_NADPH; alcohol dehydrogenase [NAD(P)]; alcohol:NAD(P)+ oxidoreductase; aldehyde reductase (NADPH/NADH); retinal reductase): NADP + 3 H+ + (-)-Linalool = NADPH + Decanal
